EC 1.14.13.72: methylsterol monooxygenase (BRENDA)
Synonyms: 4,4-dimethyl-9beta,19-cyclopropylsterol-4alpha-methyl-oxidase, 4,4-dimethyl-sterol 4alpha-methyl-oxidase, 4,4-dimethyl-zymosterol 4alpha-methyl-oxidase, 4,4-dimethylsterol-4 -methyl-oxidase, 4,4-dimethylsterol-4alpha-methyl oxidase, 4-methylsterol oxidase, 4alpha-methyl oxidase, 4alpha-methylsterole-4alpha-methyl oxidase, C-4 methyl sterol oxidase, C-4 sterol methyl oxidase, EC 1.14.99.16, ERG25p, GintSMO protein, methylsterol hydroxylase, methylsterol monooxygenase, SC4MOL, SMO, SMO1, SMO1-1, SMO1-2, SMO1-3, SMO2, SMO2-1, SMO2-2, sterol C-4 methyloxidase, sterol C4 methyl oxidase, sterol methyl oxidase, sterol-C4-methyl oxidase, sterol-C4-methyl-oxidase